Organism: Homo sapiens
Cofactors: Heme
EC: 5.3.99.5

## Reactions catalysed
Prostaglandin H2 => Thromboxane A2

Enzyme or complex: Thromboxane-A synthase  (Thromboxane-A synthase, TBXAS1, UniProt P24557)